Pathway figure: Schematic overview of de novo and salvage dNTP biosynthetic pathways and the mechanism of action of dCK-dependent nucleoside analog prodrugs
Paper: [18F]CFA as a clinically translatable probe for PET imaging of deoxycytidine kinase activity. Woosuk Kim, et al. Proc Natl Acad Sci U S A. 2016 Apr 12;113(15):4027-4032. PMC4839461, F1
Automatic matches of the figure's words to Homo sapiens gene names (unchecked): TK2, ADA, DCK, PNP

Caption: Schematic overview of de novo and salvage dNTP biosynthetic pathways and the mechanism of action of dCK-dependent nucleoside analog prodrugs. (A) dNTPs are synthesized by the de novo pathway starting from glucose and amino acids, and by nucleoside salvage pathways starting with preformed deoxyribonucleosides (dNs). ADA, adenosine deaminase; dCK, deoxycytidine kinase; dGK, deoxyguanosine kinase; HGPRT, hypoxanthine-guanine phosphoribosyltransferase; PNP, purine nucleoside phosphorylase; RNR, ribonucleotide reductase; TK1, thymidine kinase 1; TK2, thymidine kinase 2. (B) Indicated nucleoside analog prodrugs are phosphorylated by dCK to their monophosphate forms and trapped inside the cells by dCK. Subsequent phosphorylation steps generate the active di- and triphosphate forms that induce anti-tumor effects via the indicated mechanisms.
